Activation of PARP2 activity by HPF1 during DNA repair (Human)
GO-CAM causal activity model. Organism: Homo sapiens.

Activities:
1. protein ADP-ribosyltransferase-substrate adaptor activity, enabled by HPF1 [direct assay: PMID 34108479]
   input: PARP2 [PMID 34108479]
   occurs in: site of DNA damage [PMID 34108479]
   part of: DNA repair [PMID 34108479]
   directly positively regulates (+) step 3 (PARP2 NAD+-protein-serine ADP-ribosyltransferase activity) [direct assay: PMID 34108479]

2. damaged DNA binding, enabled by PARP2 [direct assay: PMID 34108479]
   occurs in: site of DNA damage [PMID 34108479]
   part of: DNA damage response (part of DNA repair) [PMID 34108479]
   directly positively regulates (+) step 3 (PARP2 NAD+-protein-serine ADP-ribosyltransferase activity) [direct assay: PMID 34108479]

3. NAD+-protein-serine ADP-ribosyltransferase activity, enabled by PARP2 [direct assay: PMID 34108479]
   occurs in: site of DNA damage [PMID 34108479]
   part of: DNA repair [PMID 34108479]
   directly positively regulates (+) step 4 (PARP2 NAD+ poly-ADP-ribosyltransferase activity) [direct assay: PMID 34108479]

4. NAD+ poly-ADP-ribosyltransferase activity, enabled by PARP2 [direct assay: PMID 30104678]
   occurs in: site of DNA damage [PMID 34108479]
   part of: DNA repair [PMID 34108479]

Gene products: HPF1, PARP2